A human gene variant entry

Variations:
  mutations; OmimVar: 603574

Networks:
  Base excision repair (nt06504)

Diseases:
  Tumor predisposition syndrome (H02624)

Name of this variant: MBD4 mutation
KEGG variant 8930v1, Homo sapiens
Type: Loss of function
Gene: MBD4  methyl-CpG-binding domain protein 4 isoform 1

References:
  Sanders MA et al. MBD4 guards against methylation damage and germ line deficiency predisposes to clonal hematopoiesis and early-onset AML. Blood 132:1526-1534 (2018) doi:10.1182/blood-2018-05-852566
